IgA-inducing protein
KEGG ortholog K25561
Symbol: IGIP

## Genes in model organisms
Homo sapiens (human): IGIP
